Compound: Antibiotic JI-20B
KEGG compound C17705
Also called: JI-20B

[Properties]
Formula: C20H41N5O9
Exact mass: 495.2904
Mol weight: 495.57

[Reactions]
6'-Oxo-G418 + L-Glutamate <=> Antibiotic JI-20B + 2-Oxoglutarate (R11299, EC 2.6.1.-)
Antibiotic JI-20B <=> Antibiotic JI-20Ba (R11301)
Antibiotic JI-20B <=> Gentamicin C2 (R11304)

[Pathways]
Neomycin, kanamycin and gentamicin biosynthesis (map00524)
Biosynthesis of secondary metabolites (map01110)

[Cross-references]
CAS: 51846-98-1
PubChem: 96024035
ChEBI: 81282
J-GLOBAL: J161.414B
